RY 008
organism not stated, Comparative Toxicogenomics Database, MeSH C113975

RY 008 results in increased activity of protein:
- GABRA5 (PMID 16162846)
